Reactions and enzymes of one metabolic pathway
- vitamin-K-epoxide reductase (warfarin-sensitive) (EC 1.17.4.4) [Homo sapiens VKORC1, VKORC1L1; Mus musculus Vkorc1, Vkorc1l1]: phylloquinone + a protein with a disulfide bond + H2O = 2,3-epoxyphylloquinone + a protein with reduced L-cysteine residues
   note: natural substrates, generic, protein
   ids: MetaCyc 1.1.4.1-RXN; BRENDA BR29366
- vitamin-K-epoxide reductase (warfarin-sensitive) (EC 1.17.4.4) [Homo sapiens VKORC1, VKORC1L1; Mus musculus Vkorc1, Vkorc1l1]: phylloquinol + a protein with a disulfide bond = phylloquinone + a protein with reduced L-cysteine residues
   note: natural substrates, generic, protein
   ids: MetaCyc RXN-19672; BRENDA BR52530
- peptidyl-glutamate 4-carboxylase (EC 4.1.1.90) [Homo sapiens GGCX; Mus musculus Ggcx]: peptidyl-4-carboxyglutamate + 2,3-epoxyphylloquinone + H2O = peptidyl-glutamate + CO2 + O2 + phylloquinol
   note: natural substrates, protein
   ids: KEGG R05144; MetaCyc RXN-10683; BRENDA BR49124,BS427500
- NAD(P)H dehydrogenase (quinone) (EC 1.6.5.2) [Homo sapiens NQO1; Mus musculus Nqo1; Escherichia coli K-12 chrR, kefF, kefG, nfsB, wrbA, qorB; Arabidopsis thaliana FQR1, At4g27270, At4g36750, At5g58800, NQR]: vitamin K + NADPH + H+ = reduced vitamin K + NADP+
   note: natural substrates
   ids: MetaCyc RXN-19671; BRENDA BS370204
- NAD(P)H dehydrogenase (quinone) (EC 1.6.5.2) [Homo sapiens NQO1; Mus musculus Nqo1; Escherichia coli K-12 chrR, kefF, kefG, nfsB, wrbA, qorB; Arabidopsis thaliana FQR1, At4g27270, At4g36750, At5g58800, NQR]; NADH:ubiquinone reductase (H+-translocating) (EC 7.1.1.2) [Homo sapiens NDUFS1, NDUFS2, NDUFS3, NDUFS7, NDUFS8, NDUFV1, NDUFV2, MT-ND1, MT-ND2, MT-ND3, MT-ND4L, MT-ND4; Mus musculus Ndufs1, Ndufs2, Ndufs3, Ndufs7, Ndufs8, Ndufv1, Ndufv2, Mtnd1, mt-Nd2, mt-Nd3, Mtnd4l, Mtnd4; Arabidopsis thaliana At1g79010, At1g16700, EMB1467, NAD7, NAD9, At5g11770, At5g08530, At4g02580, ND1, ND2, ND3, ND4L; Bacillus subtilis subsp. subtilis str. 168 ahpF]: vitamin K + NADH + H+ = reduced vitamin K + NAD+
   note: natural substrates
   ids: KEGG R03643,R03816; MetaCyc RXN-19671_WOP; BRENDA BS370204_WOP
Gene names in square brackets are Swiss-Prot proteins with that EC number.

Pathway: vitamin K-epoxide cycle (MetaCyc pathway; reactions matched in BKMS-react)